MNXR94863: 3 Hexaprenyl 4 5 dihydroxybenzoate transport mitochondrial

Reaction: 3,4-dihydroxy-5-(all-trans-hexaprenyl)benzoate [side 1] = 3,4-dihydroxy-5-(all-trans-hexaprenyl)benzoate [side 2]
Mass and charge balanced. Transport between compartments.
Compounds:
- 3,4-dihydroxy-5-(all-trans-hexaprenyl)benzoate (MNXM2783; chebi:58373), C37H53O4, charge -1, SMILES CC(C)=CCC/C(C)=C/CC/C(C)=C/CC/C(C)=C/CC/C(C)=C/CC/C(C)=C/CC1=CC(C(=O)[O-])=CC(O)=C1O

The same reaction in each source database:
- BiGG 3DH5HPBtm (3 Hexaprenyl 4 5 dihydroxybenzoate transport mitochondrial): 3 Hexaprenyl 4 5 dihydroxybenzoate C37H53O4 [mitochondrion] = 3 Hexaprenyl 4 5 dihydroxybenzoate C37H53O4 [cytosol]
- ModelSEED rxn13199 (3-Hexaprenyl-4,5-dihydroxybenzoate transport, mitochondrial; 3-Hexaprenyl-4,5-dihydroxybenzoate transport; 3DH5HPBtm): 3-Hexaprenyl-4,5-dihydroxybenzoate [inside] = 3-Hexaprenyl-4,5-dihydroxybenzoate [outside]
